Chlorpromazine
organism not stated, Comparative Toxicogenomics Database, MeSH D002746

Chlorpromazine results in decreased activity of:
- KCNH2 (PMID 12788816)
- NR3C1 (PMID 15589393)

Chlorpromazine results in decreased secretion of protein mutant form:
- CFTR (PMID 17936375)

Chlorpromazine results in decreased activity of protein:
- HTR2C (PMID 23611293)

Chlorpromazine affects the expression of:
- TNF (PMID 21683644)

Effects on cell and tissue processes:
- Chlorpromazine results in decreased cell population proliferation, in Kidney Tubules, Cells (PMID 2457465)
